TRIM71 (Homo sapiens): relations recorded in PhosphoSitePlus

TRIM71 has its phosphorylation controlled by PRKACA [PMID 21406692, 31160797].